Notch signaling pathway
Signed signalling graph, receptors to effectors. Organism: Homo sapiens.
Genes (48): ADAM17, APH1A, APH1B, CIRSR, CREBBP, CTBP1, CTBP2, DLL1, DLL3, DLL4, DTX1, DTX2, DTX3, DTX3L, DTX4, DVL1, DVL2, DVL3, EP300, HDAC1, HDAC2, HES1, HES5, JAG1, JAG2, KAT2A, KAT2B, LFNG, MAML1, MAML2, MAML3, MFNG, NCOR2, NCSTN, NOTCH1, NOTCH2, NOTCH3, NOTCH4, NUMB, NUMBL, PSEN1, PSEN2, PSENEN, PTCRA, RBPJ, RBPJL, RFNG, SNW1

- NCSTN PSENEN APH1A PSEN1 (any of NCSTN, PSENEN, APH1A, APH1B, PSEN1, PSEN2) activates (+) NOTCH1
- NCOR2 HDAC1 CIR1 (any of NCOR2, HDAC1, HDAC2, CIRSR) inhibits (-) RBPJL SNW1
- CREBBP MAML3 (any of CREBBP, EP300, KAT2A, KAT2B, MAML3, MAML2, MAML1) activates (+) RBPJL SNW1
- ADAM17 activates (+) NOTCH1
- NUMB (any of NUMB, NUMBL) inhibits (-) NOTCH1
- JAG1 (any of JAG1, JAG2) inhibits (-) NOTCH1
- DVL1 (any of DVL1, DVL2, DVL3) inhibits (-) NOTCH1
- LFNG (any of LFNG, MFNG, RFNG) activates (+) NOTCH1
- DLL3 (any of DLL3, DLL1, DLL4) activates (+) NOTCH1
- NOTCH1 (any of NOTCH1, NOTCH2, NOTCH3, NOTCH4) activates (+) RBPJL SNW1; DTX2
- DTX2 (any of DTX2, DTX3L, DTX1, DTX3, DTX4) activates (+) Notch signaling pathway / Ubl conjugation pathway
- HDAC1 (any of HDAC1, HDAC2) inhibits (-) RBPJL SNW1
- HDAC1 CTBP1 (any of HDAC1, HDAC2, CTBP1, CTBP2) inhibits (-) RBPJL SNW1
- RBPJL SNW1 (any of RBPJL, RBPJ, SNW1) activates (+) PTCRA; HES1
- HES1 (any of HES1, HES5) activates (+) Transcription regulation / Neurogenesis